IRF2BPL
Type: protein
Organism: Homo sapiens
Identifier: Q9H1B7
Protein name: Probable E3 ubiquitin-protein ligase IRF2BPL

Curated causal relations that act on it:
1. FOXF2 (Forkhead box protein F2) increases the expression of IRF2BPL by transcriptional regulation.
  Evidence (PMID 29374064; Homo sapiens, gastric cancer cell): FOXF2 directly bound the promoter of E3 ligase interferon regulatory factor 2-binding protein-like (IRF2BPL) and induced its transcriptional expression. IRF2BPL in turn interacted with β-catenin, increasing its ubiquitination and degradation.
2. Ub:E2 (complex: E2 conjugating enzyme, Ubiquitin) up-regulates the activity of IRF2BPL by ubiquitination.
  Evidence (PMID 34199813; Homo sapiens): The ubiquitination process is mediated sequentially by three classes of enzymes consisting of a Ub-activating enzyme E1, a Ub-conjugating enzyme E2, and a Ub ligase E3. Ub is first activated by E1 in an adenosine 5′-triphosphate (ATP)-dependent manner t